Slime polysaccharide biosynthesis in Escherichia coli O157:H7

Class: Slime biogenesis

Member: Putative colanic acid biosynthesis acetyltransferase WcaB, gene wcaB (Z3222), UniProt P0ACD0, EC 2.3.1.-
